Pathway: L-arginine biosynthesis
Organism: Halomonas eurihalina

Class: Amino-acid biosynthesis

Sub-pathway: carbamoyl phosphate from bicarbonate
Step 1 of 1: Carbamoyl phosphate synthase small chain, gene carA, UniProt Q8RSS4, EC 6.3.5.5
  hydrogencarbonate + L-glutamine + 2 ATP + H2O = carbamoyl phosphate + L-glutamate + 2 ADP + phosphate + 2 H(+) [RHEA:18633]
  L-glutamine + H2O = L-glutamate + NH4(+) [RHEA:15889]
  Evidence for the pathway: by sequence model
Step 1 of 1: Carbamoyl phosphate synthase large chain, gene carB, UniProt Q8RSS3, EC 6.3.4.16, 6.3.5.5
  hydrogencarbonate + L-glutamine + 2 ATP + H2O = carbamoyl phosphate + L-glutamate + 2 ADP + phosphate + 2 H(+) [RHEA:18633]
  hydrogencarbonate + NH4(+) + 2 ATP = carbamoyl phosphate + 2 ADP + phosphate + 2 H(+) [RHEA:18029]
  Cofactors: Mg(2+), Mn(2+)
  Function: Large subunit of the glutamine-dependent carbamoyl phosphate synthetase (CPSase). CPSase catalyzes the formation of carbamoyl phosphate from the ammonia moiety of glutamine, carbonate, and phosphate donated by ATP, constituting the first step of 2 biosynthetic pathways, one leading to arginine and/or urea and the other to pyrimidine nucleotides. The large subunit (synthetase) binds the substrates ammonia (free or transferred from glutamine from the small subunit), hydrogencarbonate and ATP and carries out an ATP-coupled ligase reaction, activating hydrogencarbonate by forming carboxy phosphate which reacts with ammonia to form carbamoyl phosphate.
  Evidence for the pathway: by sequence model
